A lipid-related gene of Homo sapiens (LIPID MAPS Proteome Database).

EC Number: 2.5.1.-
Summary: This gene encodes a protein thought to be involved in cholesterol and phospholipid metabolism. Mutations in this gene are associated with Schnyder crystalline corneal dystrophy. [provided by RefSeq, Oct 2008]
Disease: Corneal dystrophy, Schnyder type (SCCD) [MIM
Function: Prenyltransferase that mediates the formation of menaquinone-4 (MK-4) and coenzyme Q10. MK-4 is a vitamin K2 isoform present at high concentrations in the brain, kidney and pancreas, and is required for endothelial cell development. Mediates the conversion of phylloquinone (PK) into MK-4, probably by cleaving the side chain of phylloquinone (PK) to release 2- methyl-1,4-naphthoquinone (menadione; K3) and then prenylating it with geranylgeranyl pyrophosphate (GGPP) to form MK-4. Also plays a role in cardiovascular development independently of MK-4 biosynthesis, by acting as a coenzyme Q10 biosyntetic enzyme: coenzyme Q10, also named ubiquinone, plays a important antioxidant role in the cardiovascular system. Mediates biosynthesis of coenzyme Q10 in the Golgi membrane, leading to protect cardiovascular tissues from NOS3/eNOS-dependent oxidative stress.
Pathway: Cofactor biosynthesis; ubiquinone biosynthesis.
Pathway: Quinol/quinone metabolism; menaquinone biosynthesis.
Similarity: Belongs to the UbiA prenyltransferase family.
Subcellular Location: Endoplasmic reticulum membrane; Multi-pass membrane protein. Golgi apparatus membrane; Multi-pass membrane protein. Mitochondrion membrane. Cytoplasm. Nucleus.
Subunit: Interacts with HMGCR and SOAT1.
Tissue Specificity: Ubiquitously expressed.
GO function: antioxidant activity (IMP); prenyltransferase activity (IDA)
GO process: menaquinone biosynthetic process (IMP); ubiquinone biosynthetic process (IMP); vitamin K biosynthetic process (IDA)
GO component: cytoplasm (IDA); endoplasmic reticulum (IDA); integral component of Golgi membrane (IDA); membrane (IDA); mitochondrion (IEA); nucleus (IDA)
Domains: UbiA prenyltransferase domain containing protein 1; UbiA prenyltransferase family

Name of this entry: UBIAD1, UbiA prenyltransferase domain containing 1 (Homo sapiens).